# SAH_riboswitch regulon

Organism: Burkholderia pseudomallei K96243
Source: RegPrecise 3
Regulator type: RNA regulatory element
Size: 3 genes in 1 operons
Method: comparative genomics reconstruction; positions are relative to the first gene's start codon

Regulated operons:
Operon ahcY-PF04020-metF
  Element: CGTTTCCGAGGAGCG... at -175 (score 46.5)
  ahcY (BPSL3290): Adenosylhomocysteinase (EC 3.3.1.1)
  PF04020 (BPSL3289): Predicted membrane protein
  metF (BPSL3288): 5,10-methylenetetrahydrofolate reductase (EC 1.5.1.20)

Biological process: Methionine metabolism
Effector: S-adenosylhomocysteine
Regulator family: RF01057
Regulog: SAH_riboswitch - Burkholderia
